PD-1 and PD-L1 interactions and mechanism of T cell inhibition
Soluble PD-1: Predictive, Prognostic, and Therapeutic Value for Cancer Immunotherapy. Muhammad Khan, et al. Front Immunol. 2020;11:587460. PMC7710690, Figure 2

PD-1 and PD-L1 interactions and mechanism of T cell inhibition. (A) PD-1 ligation to PD-L1 leads to recruitment of SHP2 by its intracellular signaling motif, ITSM. SHP2 exerts its inhibitory action on proximal signaling molecules of T cell receptor (TCR) such as LCK, ZAP70 resulting PI3K pathway inhibition. PI3K pathway is also inhibited through PTEN by inhibiting CK2. PLC-γ1 and PKCθ are also inhibited results in RAS pathway inhibition, decrease production of IL-2, and reduce expression of several transcription factors such NFAT, NFκB, and AP-1. (B) PD-1 also up-regulate Cbl-b and transcription factor BATF. (C) The outcome is inhibition of two main signaling pathways PI3K-AKT-mTOR and RAS-MEK-ERK which results in decreased cell division, growth, proliferation, differentiation, and survival. (D) Inhibition of these pathways also lead in altered T cell metabolism with increased inhibition of glycolysis, mitochondrial and amino acid metabolism, and increased fatty acid oxidation. (E) Reverse signaling through PD-L1 can also occur in tumor cells and antigen presenting cells (APCs) resulting in PI3K pathway up-regulation and enhanced glycolysis in cancers, and increased IL-10 production in DCs.

Candidate Homo sapiens genes, from OCR of the figure and alias matching: APC, MTOR, CD80, CD86, CD28, LCK, ZAP70, PLCG1, PTEN, BATF, IL2
